Reaction: H+ + L-2,3-Dihydrodipicolinate + NHDPH <-> 2,3,4,5-Tetrahydrodipicolinate + NHDP+ (SABIO-RK)
MetaNetX Reaction: MNXR172837

Escherichia coli: 4-hydroxy-tetrahydrodipicolinate reductase (EC 1.17.1.8), dapB (P04036). Source: Expression, purification, and characterization of Escherichia coli dihydrodipicolinate reductase (PMID 7893644).
  L-2,3-Dihydrodipicolinate + H+ + NHDPH => NHDP+ + 2,3,4,5-Tetrahydrodipicolinate; recombinant; pH 7.8, 25 °C; Km(NHDPH) 9e-06 ± 3e-06 M